A KEGG module

Reaction steps
(1) Octanoyl-[acp] => [Glycine cleavage system H]-N6-octanoyl-L-lysine. Octanoyl-[acp] + Glycine cleavage system H <=> [Glycine cleavage system H]-N6-octanoyl-L-lysine + Acyl-carrier protein (R12428, EC 2.3.1.181); catalysed by lipoyl(octanoyl) transferase 2 (LIPT2, LIP2, K23735). Genes: human LIPT2; budding yeast LIP2; Arabidopsis LIP2.
(2) [Glycine cleavage system H]-N6-octanoyl-L-lysine => Dihydrolipoylprotein. [Glycine cleavage system H]-N6-octanoyl-L-lysine + [Fe-S] cluster scaffold protein carrying a [4Fe-4S]2+ cluster + 2 S-Adenosyl-L-methionine + 2 Reduced [2Fe-2S] ferredoxin + 8 H+ <=> Dihydrolipoylprotein + [Fe-S] cluster scaffold protein + 2 Hydrogen sulfide + 4 Fe2+ + 2 L-Methionine + 2 5'-Deoxyadenosine + 2 Oxidized [2Fe-2S] ferredoxin (R12424, EC 2.8.1.8); catalysed by lipoyl synthase (lipA, LIAS, K03644). Genes: human LIAS; budding yeast LIP5; Arabidopsis LIP1, AT5G08415; E. coli lipA.

Required orthologs, block by block
(1) lipoyl(octanoyl) transferase 2 (LIPT2, LIP2, K23735)
(2) lipoyl synthase (lipA, LIAS, K03644)

Logical definition
K23735 K03644

Organisms with the complete set
  1097 genomes: Animals 713, Fungi 184, Plants 176, Other 22, Protists 2
  Including Homo sapiens (human), Mus musculus (house mouse), Drosophila melanogaster (fruit fly), Caenorhabditis elegans (nematode), Saccharomyces cerevisiae (budding yeast), Arabidopsis thaliana (thale cress)

This module is Lipoic acid biosynthesis, eukaryotes, octanoyl-ACP => dihydrolipoyl-H.
KEGG module M00882
Class: Pathway modules > Metabolism of cofactors and vitamins > Cofactor and vitamin metabolism

Pathways
  Lipoic acid metabolism (map00785)
  Metabolic pathways (map01100)
  Biosynthesis of cofactors (map01240)

References
  Cronan JE. Assembly of Lipoic Acid on Its Cognate Enzymes: an Extraordinary and Essential Biosynthetic Pathway. Microbiol Mol Biol Rev 80:429-50 (2016) doi:10.1128/MMBR.00073-15
  Solmonson A and DeBerardinis RJ. Lipoic acid metabolism and mitochondrial redox regulation. J Biol Chem 293:7522-7530 (2018) doi:10.1074/jbc.TM117.000259
